An enzyme

This enzyme is Transferred to 1.14.14.88.
EC 1.14.13.52
Class: Oxidoreductases > Acting on paired donors, with incorporation or reduction of molecular oxygen > With NADH or NADPH as one donor, and incorporation of one atom of oxygen into the other donor

Comment
* Transferred entry: isoflavone 3'-hydroxylase. Now EC 1.14.14.88, isoflavone 3'-hydroxylase

History
* EC 1.14.13.52 created 1992, deleted 2018
